Irx3 (Iroquois related homeobox 3)
Mus musculus, TRRUST v2

Content: regulatory links found by sentence-based text mining and checked by hand

Repressed targets (1):
- Gja1 (gap junction protein, alpha 1): PMID 21825130
